1,2,3,6-tetradehydro-propylproline (cpd24086) in ModelSEED biochemistry

formula C7H9NO2, charge 0, mass 139.0; SMILES CC=C1C=C(C(=O)[O-])[NH2+]C1; InChIKey IWWSLIWZVZLUJC-UHFFFAOYSA-N

Synonyms: 3-propylidene-delta 1-pyrroline-5-carboxylate; 3-propylidene-delta 1-pyrroline-5-carboxylic acid

MetaCyc CPD-13906

Formed in:
- 4-propyl-L-proline => 1,2,3,6-tetradehydro-propylproline (rxn23209)
Consumed in:
- 1,2,3,6-tetradehydro-propylproline => 4-(3-carboxy-3-oxo-propenyl)-2,3-dihydro-1H-pyrrole-2-carboxylate (rxn23208)